MNXR165493: betaine reductase

Reaction: [thioredoxin]-dithiol (MNXM1090213) + glycine betaine (MNXM289) + phosphate (MNXM9) = [thioredoxin]-disulfide (MNXM1090214) + trimethylamine (MNXM1094294) + acetyl phosphate (MNXM280) + H2O (WATER)
Not balanced or not checked.
EC numbers: 1.21.4.4 (betaine reductase)

The same reaction in each source database:
- Rhea 11848: acetyl phosphate + trimethylamine + [thioredoxin]-disulfide + H2O = glycine betaine + [thioredoxin]-dithiol + phosphate + H(+)
